Regulator: KCNIP3 (potassium voltage-gated channel interacting protein 3)
Species: Homo sapiens
Database: CollecTRI2
Regulator class: DNA-binding transcription factor
Content: signed links from curated resources and from text mining of abstracts (ExTRI2); counts in brackets are statements of an increase or a decrease

Activated targets (14):
- APP (amyloid beta precursor protein): ExTRI2 (2 up, 0 down); PMID 14534243, 9771752, 15763173
- CASP3 (caspase 3): ExTRI2; PMID 23524266
- CCL2 (C-C motif chemokine ligand 2): ExTRI2; PMID 29682558
- CXCL8 (C-X-C motif chemokine ligand 8): ExTRI2; PMID 29682558
- DUOX2 (dual oxidase 2): ExTRI2; PMID 25960956
- GFAP (glial fibrillary acidic protein): ExTRI2, TFactS (6 up, 1 down); PMID 18579744, 19238593
- GNRH1 (gonadotropin releasing hormone 1): ExTRI2 (2 up, 0 down); PMID 17241740
- GRM5 (glutamate metabotropic receptor 5): ExTRI2; PMID 24532154
- ICAM1 (intercellular adhesion molecule 1): ExTRI2; PMID 29682558
- IL6 (interleukin 6): ExTRI2; PMID 29682558
- KCNC1 (potassium voltage-gated channel subfamily C member 1): ExTRI2; PMID 25228688, 37508558, 30559648, 11788589
- KCND2 (potassium voltage-gated channel subfamily D member 2): ExTRI2 (2 up, 1 down); PMID 32641494, 22311982, 15485870, 18795890, 25510858, 28993724
- MMP9 (matrix metallopeptidase 9): ExTRI2; PMID 29682558
- PIK3R1 (phosphoinositide-3-kinase regulatory subunit 1): ExTRI2; PMID 27903531

Repressed targets (31):
- APOA4 (apolipoprotein A4): ExTRI2; PMID 33444292
- BDNF (brain derived neurotrophic factor): ExTRI2 (2 up, 2 down); PMID 30740043, 37298129, 21167062, 26896746
- CA2 (carbonic anhydrase 2): ExTRI2; PMID 16306395
- CACNA1C (calcium voltage-gated channel subunit alpha1 C): ExTRI2; PMID 27349185
- CANT1 (calcium activated nucleotidase 1): ExTRI2 (1 up, 1 down); PMID 22451650
- CCN6 (cellular communication network factor 6): ExTRI2; PMID 16270816
- CCNB2 (cyclin B2): ExTRI2; PMID 22064854, 26384566
- CDC25C (cell division cycle 25C): ExTRI2; PMID 26595675
- CDH2 (cadherin 2): ExTRI2; PMID 21852538
- CREB1 (cAMP responsive element binding protein 1): ExTRI2 (0 up, 2 down); PMID 12198160, 19110430
- CREBBP (CREB binding lysine acetyltransferase): ExTRI2; PMID 12198160
- FOS (Fos proto-oncogene, AP-1 transcription factor subunit): ExTRI2 (2 up, 11 down); PMID 24857398, 16270816, 15746104, 10078534, 29652865, 11788589, 37298129, 18201103 and 4 more
- FOSB (FosB proto-oncogene, AP-1 transcription factor subunit): ExTRI2; PMID 24857398
- FOSL2 (FOS like 2, AP-1 transcription factor subunit): ExTRI2; PMID 24857398
- GCG (glucagon): ExTRI2; PMID 16621893
- GCM1 (GCM transcription factor 1): ExTRI2, TRRUST (0 up, 3 down); PMID 23300953
- HRK (harakiri, BCL2 interacting protein): ExTRI2 (0 up, 9 down); PMID 16270816, 11331593, 12217801, 26585955
- IFNG (interferon gamma): ExTRI2; PMID 16177826
- IGKV1-27 (immunoglobulin kappa variable 1-27): ExTRI2; PMID 36720888
- IL2 (interleukin 2): ExTRI2; PMID 16177826
- KIF23 (kinesin family member 23): ExTRI2 (1 up, 1 down); PMID 23650552, 26384566
- PAX8 (paired box 8): ExTRI2; PMID 15777797
- PDYN (prodynorphin): ExTRI2, SIGNOR (7 up, 22 down); PMID 12667101, 24857398, 17562172, 11853663, 14657170, 15746104, 21188515, 16621893 and 21 more
- PLK1 (polo like kinase 1): ExTRI2; PMID 26595675
- PLK4 (polo like kinase 4): ExTRI2 (0 up, 3 down); PMID 24071582
- PSEN2 (presenilin 2): ExTRI2; PMID 30559648, 26901070
- PTGS2 (prostaglandin-endoperoxide synthase 2): ExTRI2; PMID 17642469
- RHOA (ras homolog family member A): ExTRI2 (0 up, 3 down); PMID 29652865
- RYR1 (ryanodine receptor 1): ExTRI2; PMID 29730765
- SLC8A3 (solute carrier family 8 member A3): ExTRI2, TRRUST (1 up, 7 down); PMID 16306395, 31696766, 37298129, 18393943
- TNFAIP3 (TNF alpha induced protein 3): ExTRI2 (1 up, 8 down); PMID 24487321, 36289219, 34751735

Targets with no sign in the literature, given a positive sign by the database's default rules (25):
- ATAD2 (ATPase family AAA domain containing 2): ExTRI2; PMID 36151333
- CALCA (calcitonin related polypeptide alpha): ExTRI2; PMID 16840549
- CDK1 (cyclin dependent kinase 1): ExTRI2; PMID 19725879
- CTSL (cathepsin L): ExTRI2; PMID 26896746
- FANCA (FA complementation group A): ExTRI2; PMID 37661832
- FOXE1 (forkhead box E1): ExTRI2; PMID 15777797
- GAS2 (growth arrest specific 2): ExTRI2; PMID 22344256
- GAS2L3 (growth arrest specific 2 like 3): ExTRI2; PMID 22344256
- HLCS (holocarboxylase synthetase): ExTRI2; PMID 10379887
- KCNA4 (potassium voltage-gated channel subfamily A member 4): ExTRI2; PMID 30787866, 20154682
- KNL1 (kinetochore scaffold 1): ExTRI2; PMID 37661832
- LIN54 (lin-54 DREAM MuvB core complex component): ExTRI2; PMID 21813705
- MGLL (monoglyceride lipase): ExTRI2; PMID 26896746
- NCAPH (non-SMC condensin I complex subunit H): ExTRI2; PMID 37661832
- NPFF (neuropeptide FF-amide peptide precursor): ExTRI2; PMID 16515822
- PRL (prolactin): ExTRI2; PMID 12409095
- RBL2 (RB transcriptional corepressor like 2): ExTRI2; PMID 21813705
- RTEL1 (regulator of telomere elongation helicase 1): ExTRI2; PMID 37661832
- TG (thyroglobulin): TRRUST, NTNU Curated; PMID 15181011
- TOE1 (target of EGR1, exonuclease): ExTRI2; PMID 37661832
- TSHR (thyroid stimulating hormone receptor): ExTRI2; PMID 19299442, 26319784
- TSR2 (TSR2 ribosome maturation factor): ExTRI2; PMID 37834388, 37661832
- TTF2 (transcription termination factor 2): ExTRI2; PMID 15777797
- UBE2C (ubiquitin conjugating enzyme E2 C): ExTRI2; PMID 22064854
- WDR62 (WD repeat domain 62): ExTRI2; PMID 37661832
